Participants:
- 1,2-di-(9Z-hexadecenoyl)-sn-glycero-3-phosphocholine [1,2-dipalmitoleoyl-sn-glycero-3-phosphocholine]: CHEBI:83717; formula C40H76NO8P, charge 0; SMILES CCCCCC/C=C\CCCCCCCC(=O)OC[C@H](COP(=O)([O-])OCC[N+](C)(C)C)OC(=O)CCCCCCC/C=C\CCCCCC
- 1-hexadecanoyl-sn-glycero-3-phosphocholine: CHEBI:72998; formula C24H50NO7P, charge 0; SMILES CCCCCCCCCCCCCCCC(=O)OC[C@@H](O)COP(=O)([O-])OCC[N+](C)(C)C
- 1-hexadecanoyl-2-(9Z-hexadecenoyl)-sn-glycero-3-phosphocholine [1-palmitoyl-2-palmitoleoyl-sn-glycero-3-phosphocholine]: CHEBI:74000; formula C40H78NO8P, charge 0; SMILES CCCCCC/C=C\CCCCCCCC(=O)O[C@H](COC(=O)CCCCCCCCCCCCCCC)COP(=O)([O-])OCC[N+](C)(C)C
- 1-(9Z-hexadecenoyl)-sn-glycero-3-phosphocholine [1-[(9Z)-hexadecenoyl]-sn-glycero-3-phosphocholine]: CHEBI:73851; formula C24H48NO7P, charge 0; SMILES CCCCCC/C=C\CCCCCCCC(=O)OC[C@@H](O)COP(=O)([O-])OCC[N+](C)(C)C
Reaction SMILES (left to right): CCCCCC/C=C\CCCCCCCC(=O)OC[C@H](COP(=O)([O-])OCC[N+](C)(C)C)OC(=O)CCCCCCC/C=C\CCCCCC.CCCCCCCCCCCCCCCC(=O)OC[C@@H](O)COP(=O)([O-])OCC[N+](C)(C)C>>CCCCCC/C=C\CCCCCCCC(=O)O[C@H](COC(=O)CCCCCCCCCCCCCCC)COP(=O)([O-])OCC[N+](C)(C)C.CCCCCC/C=C\CCCCCCCC(=O)OC[C@@H](O)COP(=O)([O-])OCC[N+](C)(C)C
Status: approved, chemically balanced.

Enzymes curated in Swiss-Prot (2 proteins, 2 organisms):
- Drosophila melanogaster (Fruit fly): Taz, Tafazzin (Q9V6G5; physiological direction left-to-right and right-to-left; experimental; PMID:19416660)
- Saccharomyces cerevisiae (strain ATCC 204508 / S288c) (Baker's yeast): TAZ1, Tafazzin (Q06510; physiological direction left-to-right and right-to-left; by similarity)

Literature: PMID:19416660

These participants make up RHEA:43808: 1,2-di-(9Z-hexadecenoyl)-sn-glycero-3-phosphocholine + 1-hexadecanoyl-sn-glycero-3-phosphocholine = 1-hexadecanoyl-2-(9Z-hexadecenoyl)-sn-glycero-3-phosphocholine + 1-(9Z-hexadecenoyl)-sn-glycero-3-phosphocholine
